Reaction: UDP-alpha-D-glucose:2'-hydroxy-beta-oxodihydrochalcone C6/8-beta-D-glucosyltransferase
KEGG reaction R12290

Equation:
UDP-glucose + 2'-Hydroxy-beta-oxodihydrochalcone <=> UDP + 3'-(beta-D-Glucopyranosyl)-2'-hydroxy-beta-oxodihydrochalcone

Compounds:
  UDP (C00015, C9H14N2O12P2)
  UDP-glucose (C00029, C15H24N2O17P2)
  2'-Hydroxy-beta-oxodihydrochalcone (C22066, C15H12O3)
  3'-(beta-D-Glucopyranosyl)-2'-hydroxy-beta-oxodihydrochalcone (C22067)

Enzymes:
  2-hydroxyflavanone C-glucosyltransferase (EC 2.4.1.360)

Cross-references:
  RHEA: 51507
